MntR regulon
Lactococcus lactis subsp. cremoris SK11, RegPrecise 3

Biological process: Manganese homeostasis
Effector: Manganese ion, (Mn2+)
Regulator family: DtxR
Regulator locus tag: LACR_1369
Regulog: MntR - Streptococcaceae
Regulator type: Transcription factor
Regulation mode: repressor
Size: 1 genes in 1 operons
Method: comparative genomics reconstruction; positions are relative to the first gene's start codon

Regulated operons:
Operon mntR
  Site: ATAATTAAATGGAGAAAAGTAA at -31 (score 5.1)
  mntR (LACR_1369): Manganese homeostasis transcriptional regulator MntR, DtxR family
